BTF3P12 (Homo sapiens): relations recorded in Comparative Toxicogenomics Database

BTF3P12 is affected by 17beta-estradiol [PMID 21826169]; bisphenol A [PMID 21826169].